PFDN6 (Homo sapiens): relations recorded in Comparative Toxicogenomics Database
Gene-to-gene relations here were derived automatically, often by joining two papers through a shared chemical. They need not mean that one gene acts on the other.

PFDN6 has its state changed by AQP7 [PMID 11972053, 32406909]; AQP9 [PMID 11972053, 19341753, 32406909]; AS3MT [PMID 28537708, 32406909]; CTSL [PMID 23968587, 32406909]; GSTO1 [PMID 16930657, 32406909]; PNP [PMID 12928150, 19248796, 32406909]; SLCO1B1 [PMID 16479312, 32406909].
PFDN6 is affected by CGP 52608 [PMID 28238834]; aflatoxin B1 [PMID 21641981]; arsenite(3-) [PMID 32406909]; benzo[a]pyrene [PMID 27901495]; bisphenol A [PMID 29097150, 29275510, 31601247, 35598803]; cobalt dichloride [PMID 19376846]; copper(II) sulfate [PMID 19549813]; diethylstilbestrol [PMID 36621641]; ivermectin [PMID 32959892]; sodium arsenite [PMID 28595984, 29361514, 34032870]; tert-butyl hydroperoxide [PMID 15336504]; urethane [PMID 28818685]; valproic acid [PMID 25979313, 29154799].
PFDN6 is in a complex with G3BP1; RORA.